Schematic depiction of cannabinoid and exemplar mono‐, sesqui‐, and diterpenoid biosynthesis
Cannabis, from plant to pill. Christopher P. L. Grof. Br J Clin Pharmacol. 2018 Nov;84(11):2463-2467. PMC6177712, F2

Schematic depiction of cannabinoid and exemplar mono‐, sesqui‐, and diterpenoid biosynthesis. The isoprenoid and prenyl precursors for cannabigerolic acid (CBGA), are provided by the hexanoate and 2‐C‐methyl‐D‐erythritol 4‐phosphate (MEP) pathways, respectively. Geranyl diphosphate (GPP), is a key intermediate metabolite and building block for both cannabinoid and terpenoid biosynthesis. The seven‐step mevalonate (MVA) pathway converts pyruvate and glyceraldehyde‐3‐phosphate (G‐3‐P) into isopentenyl diphosphate (IPP) and dimethylallyl diphosphate (DMAPP). Key catalytic enzymes controlling flux through this pathway include the first two steps, 1‐deoxy‐D‐xylulose 5‐phosphate synthase (DXS) and 1‐deoxy‐D‐xylulose 5‐phosphate reductase (DXR). In the six‐step MEP pathway, three units of acetyl coenzyme A (CoA) are converted to IPP, which is isomerized with DMAPP by IPP isomerase. The enzyme catalysing the synthesis of MEV, 3‐hydroxy‐3‐methylglutaryl‐CoA reductase (HMGR), is considered to control flux through this pathway. The number of consecutive condensations of the five‐carbon monomer isopentenyl diphosphate (IPP) to its isomer, dimethylallyl diphosphate (DMAPP) is indicated by 1x, 2x, 3x. Longer‐chain isoprenoids, GPP, farnesyl diphosphate (FPP) and geranyl geranyl diphosphate (GGPP), are the products of IPP and DMAPP condensation catalysed by GPP synthase, FPP synthase and GGPP synthase, respectively. GPP, FPP and geranyl‐geranyl diphosphate (GGPP) are the precursors for mono‐, sequi‐, and di‐terpines, respectively. The final steps catalysing the synthesis of major active cannabinoids, cannabichromenic acid (CBCA), cannabidiolic acid (CBDA) and Δ9‐tetrahydrocannabinolic acid (THCA), are oxidocyclases, CBCA synthase (CBCAS), CBDA synthase (CBDAS) and THCA synthase (THCAS). Components of Figure 2 are derived from . AAE, acyl‐activating enzyme; CBD: cannabidiol; CYP76F39, α/β‐santalene monooxygenase; GPP synthase small subunit; OLS, olivetol synthase; P450: haemoprotein cytochrome P450; PT, prenyltransferase; STS, santalene synthase; TS, gamma‐terpinene synthase; TXS, taxadiene synthase

Text mining of the figure suggests these Homo sapiens genes: KLHL27, STS, C2, C5
